Regulator: TFC7 (part 3 of 3)
Species: Saccharomyces cerevisiae S288C
Database: Saccharomyces Genome Database
Regulator gene: YOR110W, transcription factor TFIIIC subunit TFC7

- FRE1 (YLR214W), ferric/cupric-chelate reductase: chromatin immunoprecipitation-chip, cellular response to heat
- CDC42 (YLR229C), Rho family GTPase CDC42: chromatin immunoprecipitation-chip, cellular response to heat
- GPN3 (YLR243W), putative signal sequence-binding GTPase GPN3: chromatin immunoprecipitation-chip, cellular response to heat
- IRC20 (YLR247C), E3 ubiquitin-protein ligase IRC20: chromatin immunoprecipitation-chip, cellular response to heat
- SYM1 (YLR251W), ethanol metabolism protein: chromatin immunoprecipitation-chip, cellular response to heat
- CMG1 (YLR271W), Cmg1p: chromatin immunoprecipitation-chip, cellular response to heat
- RSO55 (YLR281C), Rso55p: chromatin immunoprecipitation-chip, cellular response to heat
- GCD7 (YLR291C), translation initiation factor eIF2B subunit beta: chromatin immunoprecipitation-chip, cellular response to heat
- ECM38 (YLR299W), gamma-glutamyltransferase: chromatin immunoprecipitation-chip, cellular response to heat
- CDA2 (YLR308W), chitin deacetylase CDA2: chromatin immunoprecipitation-chip, cellular response to heat
- NUP2 (YLR335W), nucleoporin NUP2: chromatin immunoprecipitation-chip, cellular response to heat
- YLR342W-A, uncharacterized protein: chromatin immunoprecipitation-chip, cellular response to heat
- KAP95 (YLR347C), karyopherin beta: chromatin immunoprecipitation-chip, cellular response to heat
- STE11 (YLR362W), mitogen-activated protein kinase kinase kinase STE11: chromatin immunoprecipitation-chip, cellular response to heat
- VID22 (YLR373C), Vid22p: chromatin immunoprecipitation-chip, cellular response to heat
- NAM2 (YLR382C), leucine--tRNA ligase NAM2: chromatin immunoprecipitation-chip, cellular response to heat
- SMC6 (YLR383W), DNA repair protein SMC6: chromatin immunoprecipitation-chip, cellular response to heat
- SWC7 (YLR385C), Swc7p: chromatin immunoprecipitation-chip, cellular response to heat
- VAC14 (YLR386W), Vac14p: chromatin immunoprecipitation-chip, cellular response to heat
- BLS1 (YLR408C), Bls1p: chromatin immunoprecipitation-chip, cellular response to heat
- UTP21 (YLR409C), rRNA-processing protein UTP21: chromatin immunoprecipitation-chip, cellular response to heat
- CRN1 (YLR429W), coronin: chromatin immunoprecipitation-chip, cellular response to heat
- SEN1 (YLR430W), DNA/RNA helicase SEN1: chromatin immunoprecipitation-chip, cellular response to heat
- LEU3 (YLR451W), leucine-responsive transcriptional regulator LEU3: chromatin immunoprecipitation-chip, cellular response to heat
- SST2 (YLR452C), GTPase-activating protein SST2: chromatin immunoprecipitation-chip, cellular response to heat
- YLR456W, pyridoxal 5'-phosphate synthase: chromatin immunoprecipitation-chip, cellular response to heat
- GAB1 (YLR459W), GPI-anchor transamidase subunit GAB1: chromatin immunoprecipitation-chip, cellular response to heat
- YPT7 (YML001W), Rab family GTPase YPT7: chromatin immunoprecipitation-chip, cellular response to heat
- UBX2 (YML013W), Ubx2p: chromatin immunoprecipitation-chip, cellular response to heat
- CVM2 (YML020W), Cvm2p: chromatin immunoprecipitation-chip, cellular response to heat
- YOX1 (YML027W), Yox1p: chromatin immunoprecipitation-chip, cellular response to heat
- TSA1 (YML028W), thioredoxin peroxidase TSA1: chromatin immunoprecipitation-chip, cellular response to heat
- USA1 (YML029W), Usa1p: chromatin immunoprecipitation-chip, cellular response to heat
- SRC1 (YML034W), Src1p: chromatin immunoprecipitation-chip, cellular response to heat
- LFT1 (YML037C), Lft1p: chromatin immunoprecipitation-chip, cellular response to heat
- RSE1 (YML049C), U2 snRNP complex subunit RSE1: chromatin immunoprecipitation-chip, cellular response to heat
- AIM32 (YML050W), Aim32p: chromatin immunoprecipitation-chip, cellular response to heat
- SUR7 (YML052W), Sur7p: chromatin immunoprecipitation-chip, cellular response to heat
- YML053C, uncharacterized protein: chromatin immunoprecipitation-chip, cellular response to heat
- CYB2 (YML054C), L-lactate dehydrogenase (cytochrome): chromatin immunoprecipitation-chip, cellular response to heat
- WAR1 (YML076C), War1p: chromatin immunoprecipitation-chip, cellular response to heat
- AIM33 (YML087C), cytochrome-b5 reductase: chromatin immunoprecipitation-chip, cellular response to heat
- YML096W, putative asparagine synthase: chromatin immunoprecipitation-chip, cellular response to heat
- NUP188 (YML103C), Nup188p: chromatin immunoprecipitation-chip, cellular response to heat
- COQ5 (YML110C), 2-hexaprenyl-6-methoxy-1,4-benzoquinone methyltransferase: chromatin immunoprecipitation-chip, cellular response to heat
- ERO1 (YML130C), ER oxidoreductin: chromatin immunoprecipitation-chip, cellular response to heat
- PLB1 (YMR008C), lysophospholipase: chromatin immunoprecipitation-chip, cellular response to heat
- MSS1 (YMR023C), Mss1p: chromatin immunoprecipitation-chip, cellular response to heat
- EIS1 (YMR031C), Eis1p: chromatin immunoprecipitation-chip, cellular response to heat
- YET2 (YMR040W), Yet2p: chromatin immunoprecipitation-chip, cellular response to heat
- ARA2 (YMR041C), D-arabinose 1-dehydrogenase (NAD(P)(+)) ARA2: chromatin immunoprecipitation-chip, cellular response to heat
- FAR3 (YMR052W), Far3p: chromatin immunoprecipitation-chip, cellular response to heat
- SAM37 (YMR060C), SAM complex subunit SAM37: chromatin immunoprecipitation-chip, cellular response to heat
- AEP1 (YMR064W), Aep1p: chromatin immunoprecipitation-chip, cellular response to heat
- UBX4 (YMR067C), Ubx4p: chromatin immunoprecipitation-chip, cellular response to heat
- IRC21 (YMR073C), Irc21p: chromatin immunoprecipitation-chip, cellular response to heat
- ISF1 (YMR081C), Isf1p: chromatin immunoprecipitation-chip, cellular response to heat
- VBA1 (YMR088C), Vba1p: chromatin immunoprecipitation-chip, cellular response to heat
- NPL6 (YMR091C), Npl6p: chromatin immunoprecipitation-chip, cellular response to heat
- LAF1 (YMR102C), Laf1p: chromatin immunoprecipitation-chip, cellular response to heat
- MYO5 (YMR109W), myosin 5: chromatin immunoprecipitation-chip, cellular response to heat
- SPC24 (YMR117C), kinetochore-associated Ndc80 complex subunit SPC24: chromatin immunoprecipitation-chip, cellular response to heat
- ASI1 (YMR119W), putative ubiquitin-protein ligase ASI1: chromatin immunoprecipitation-chip, cellular response to heat
- ECM16 (YMR128W), ATP-dependent RNA helicase ECM16: chromatin immunoprecipitation-chip, cellular response to heat
- RPS16A (YMR143W), 40S ribosomal protein uS9 RPS16A: chromatin immunoprecipitation-chip, cellular response to heat
- HLJ1 (YMR161W), type I HSP40 co-chaperone HLJ1: chromatin immunoprecipitation-chip, cellular response to heat
- PAH1 (YMR165C), phosphatidate phosphatase PAH1: chromatin immunoprecipitation-chip, cellular response to heat
- HOT1 (YMR172W), Hot1p: chromatin immunoprecipitation-chip, cellular response to heat
- SGS1 (YMR190C), ATP-dependent DNA helicase SGS1: chromatin immunoprecipitation-chip, cellular response to heat
- SPG5 (YMR191W), Spg5p: chromatin immunoprecipitation-chip, cellular response to heat
- MRPL24 (YMR193W), mitochondrial 54S ribosomal protein bL28m MRPL24: chromatin immunoprecipitation-chip, cellular response to heat
- RPL36A (YMR194W), 60S ribosomal protein eL36 RPL36A: chromatin immunoprecipitation-chip, cellular response to heat
- VTI1 (YMR197C), v-SNARE protein VTI1: chromatin immunoprecipitation-chip, cellular response to heat
- GUA1 (YMR217W), GMP synthase (glutamine-hydrolyzing): chromatin immunoprecipitation-chip, cellular response to heat
- FMP42 (YMR221C), Fmp42p: chromatin immunoprecipitation-chip, cellular response to heat
- BCH1 (YMR237W), exomer complex subunit: chromatin immunoprecipitation-chip, cellular response to heat
- RPL20A (YMR242C), 60S ribosomal protein eL20 RPL20A: chromatin immunoprecipitation-chip, cellular response to heat
- RKR1 (YMR247C), ubiquitin-protein ligase RKR1: chromatin immunoprecipitation-chip, cellular response to heat
- GAD1 (YMR250W), glutamate decarboxylase GAD1: chromatin immunoprecipitation-chip, cellular response to heat
- YMR253C, uncharacterized protein: chromatin immunoprecipitation-chip, cellular response to heat
- GFD1 (YMR255W), Gfd1p: chromatin immunoprecipitation-chip, cellular response to heat
- ROY1 (YMR258C), Roy1p: chromatin immunoprecipitation-chip, cellular response to heat
- TIF11 (YMR260C), translation initiation complex factor eIF1A: chromatin immunoprecipitation-chip, cellular response to heat
- FCP1 (YMR277W), protein serine/threonine phosphatase: chromatin immunoprecipitation-chip, cellular response to heat
- YKU70 (YMR284W), ATP-dependent DNA helicase YKU70: chromatin immunoprecipitation-chip, cellular response to heat
- HER2 (YMR293C), glutamyl-tRNA(Gln) amidotransferase subunit HER2: chromatin immunoprecipitation-chip, cellular response to heat
- DIA1 (YMR316W), Dia1p: chromatin immunoprecipitation-chip, cellular response to heat
- PYP1 (YNL010W), putative phosphoric monoester hydrolase: chromatin immunoprecipitation-chip, cellular response to heat
- YNL011C, uncharacterized protein: chromatin immunoprecipitation-chip, cellular response to heat
- PUB1 (YNL016W), Pub1p: chromatin immunoprecipitation-chip, cellular response to heat
- HDA1 (YNL021W), histone deacetylase HDA1: chromatin immunoprecipitation-chip, cellular response to heat
- HHT2 (YNL031C), histone H3: chromatin immunoprecipitation-chip, cellular response to heat
- COG6 (YNL041C), Golgi transport complex subunit COG6: chromatin immunoprecipitation-chip, cellular response to heat
- YNL046W, uncharacterized protein: chromatin immunoprecipitation-chip, cellular response to heat
- VAC7 (YNL054W), Vac7p: chromatin immunoprecipitation-chip, cellular response to heat
- RPL9B (YNL067W), 60S ribosomal protein uL6 RPL9B: chromatin immunoprecipitation-chip, cellular response to heat
- APJ1 (YNL077W), Apj1p: chromatin immunoprecipitation-chip, cellular response to heat
- SAL1 (YNL083W), Ca(2+)-binding ATP:ADP antiporter SAL1: chromatin immunoprecipitation-chip, cellular response to heat
- MET4 (YNL103W), Met4p: chromatin immunoprecipitation-chip, cellular response to heat
- INP52 (YNL106C), phosphatidylinositol-3-/phosphoinositide 5-phosphatase INP52: chromatin immunoprecipitation-chip, cellular response to heat
- SPC98 (YNL126W), Spc98p: chromatin immunoprecipitation-chip, cellular response to heat
- SRV2 (YNL138W), adenylate cyclase-binding protein: chromatin immunoprecipitation-chip, cellular response to heat
- MEP2 (YNL142W), ammonium permease MEP2: chromatin immunoprecipitation-chip, cellular response to heat
- LSM7 (YNL147W), Sm-like protein LSM7: chromatin immunoprecipitation-chip, cellular response to heat
- FMP41 (YNL168C), Fmp41p: chromatin immunoprecipitation-chip, cellular response to heat
- APC1 (YNL172W), anaphase promoting complex subunit 1: chromatin immunoprecipitation-chip, cellular response to heat
- MDG1 (YNL173C), Mdg1p: chromatin immunoprecipitation-chip, cellular response to heat
- RPS3 (YNL178W), 40S ribosomal protein uS3 RPS3: chromatin immunoprecipitation-chip, cellular response to heat
- PBR1 (YNL181W), putative oxidoreductase: chromatin immunoprecipitation-chip, cellular response to heat
- UBP10 (YNL186W), ubiquitin-specific protease UBP10: chromatin immunoprecipitation-chip, cellular response to heat
- GCR2 (YNL199C), Gcr2p: chromatin immunoprecipitation-chip, cellular response to heat
- VID27 (YNL212W), Vid27p: chromatin immunoprecipitation-chip, cellular response to heat
- PPN2 (YNL217W), putative serine/threonine-protein phosphatase: chromatin immunoprecipitation-chip, cellular response to heat
- MGS1 (YNL218W), ssDNA-dependent ATPase MGS1: chromatin immunoprecipitation-chip, cellular response to heat
- ALG9 (YNL219C), dolichyl-P-Man:Man(6)GlcNAc(2)-PP-dolichol alpha-1,2-mannosyltransferase: chromatin immunoprecipitation-chip, cellular response to heat
- URE2 (YNL229C), glutathione peroxidase: chromatin immunoprecipitation-chip, cellular response to heat
- KEX2 (YNL238W), kexin KEX2: chromatin immunoprecipitation-chip, cellular response to heat
- RPA49 (YNL248C), DNA-directed RNA polymerase I subunit RPA49: chromatin immunoprecipitation-chip, cellular response to heat
- MRPL17 (YNL252C), mitochondrial 54S ribosomal protein mL46 MRPL17: chromatin immunoprecipitation-chip, cellular response to heat
- PRM1 (YNL279W), pheromone-regulated protein PRM1: chromatin immunoprecipitation-chip, cellular response to heat
- HCH1 (YNL281W), Hch1p: chromatin immunoprecipitation-chip, cellular response to heat
- WSC2 (YNL283C), Wsc2p: chromatin immunoprecipitation-chip, cellular response to heat
- SEC21 (YNL287W), coatomer subunit gamma: chromatin immunoprecipitation-chip, cellular response to heat
- ZIM17 (YNL310C), Zim17p: chromatin immunoprecipitation-chip, cellular response to heat
- PFS2 (YNL317W), cleavage polyadenylation factor subunit PFS2: chromatin immunoprecipitation-chip, cellular response to heat
- YNL320W, uncharacterized protein: chromatin immunoprecipitation-chip, cellular response to heat
- SSK2 (YNR031C), mitogen-activated protein kinase kinase kinase SSK2: chromatin immunoprecipitation-chip, cellular response to heat
- PPG1 (YNR032W), putative serine/threonine-protein kinase PPG1: chromatin immunoprecipitation-chip, cellular response to heat
- RSM19 (YNR037C), mitochondrial 37S ribosomal protein uS19m RSM19: chromatin immunoprecipitation-chip, cellular response to heat
- DBP6 (YNR038W), putative ATP-dependent RNA helicase DBP6: chromatin immunoprecipitation-chip, cellular response to heat
- LYS9 (YNR050C), saccharopine dehydrogenase (NADP+, L-glutamate-forming): chromatin immunoprecipitation-chip, cellular response to heat
- MNT4 (YNR059W), putative alpha-1,3-mannosyltransferase: chromatin immunoprecipitation-chip, cellular response to heat
- PDR18 (YNR070W), ATP-binding cassette multidrug transporter PDR18: chromatin immunoprecipitation-chip, cellular response to heat
- PHO80 (YOL001W), Pho80p: chromatin immunoprecipitation-chip, cellular response to heat
- IZH2 (YOL002C), PAQR-type receptor: chromatin immunoprecipitation-chip, cellular response to heat
- PFA4 (YOL003C), palmitoyltransferase PFA4: chromatin immunoprecipitation-chip, cellular response to heat
- RCL1 (YOL010W), rRNA-processing endoribonuclease: chromatin immunoprecipitation-chip, cellular response to heat
- YOL013W-A: chromatin immunoprecipitation-chip, cellular response to heat
- TSR4 (YOL022C), small subunit rRNA maturation protein TSR4: chromatin immunoprecipitation-chip, cellular response to heat
- LAG2 (YOL025W), Lag2p: chromatin immunoprecipitation-chip, cellular response to heat
- LDS2 (YOL047C), Lds2p: chromatin immunoprecipitation-chip, cellular response to heat
- GAL11 (YOL051W), Gal11p: chromatin immunoprecipitation-chip, cellular response to heat
- THI20 (YOL055C), trifunctional hydroxymethylpyrimidine kinase/phosphomethylpyrimidine kinase/thiaminase: chromatin immunoprecipitation-chip, cellular response to heat
- ARG1 (YOL058W), argininosuccinate synthase: chromatin immunoprecipitation-chip, cellular response to heat
- MAM3 (YOL060C), Mam3p: chromatin immunoprecipitation-chip, cellular response to heat
- CRT10 (YOL063C), Crt10p: chromatin immunoprecipitation-chip, cellular response to heat
- RIB2 (YOL066C), bifunctional DRAP deaminase/tRNA pseudouridine synthase RIB2: chromatin immunoprecipitation-chip, cellular response to heat
- DSC2 (YOL073C), Dsc2p: chromatin immunoprecipitation-chip, cellular response to heat
- ATP19 (YOL077W-A), F1F0 ATP synthase subunit k: chromatin immunoprecipitation-chip, cellular response to heat
- IRA2 (YOL081W), Ras GTPase activating protein IRA2: chromatin immunoprecipitation-chip, cellular response to heat
- ADH1 (YOL086C), alcohol dehydrogenase ADH1: chromatin immunoprecipitation-chip, cellular response to heat
- PKH2 (YOL100W), serine/threonine protein kinase PKH2: chromatin immunoprecipitation-chip, cellular response to heat
- ITR2 (YOL103W), myo-inositol transporter ITR2: chromatin immunoprecipitation-chip, cellular response to heat
- INO4 (YOL108C), Ino4p: chromatin immunoprecipitation-chip, cellular response to heat
- MDY2 (YOL111C), Mdy2p: chromatin immunoprecipitation-chip, cellular response to heat
- MSB4 (YOL112W), Rab GTPase-activating protein MSB4: chromatin immunoprecipitation-chip, cellular response to heat
- PTH4 (YOL114C), Pth4p: chromatin immunoprecipitation-chip, cellular response to heat
- HRP1 (YOL123W), Hrp1p: chromatin immunoprecipitation-chip, cellular response to heat
- YGK3 (YOL128C), serine/threonine protein kinase YGK3: chromatin immunoprecipitation-chip, cellular response to heat
- PPM2 (YOL141W), tRNA methyltransferase PPM2: chromatin immunoprecipitation-chip, cellular response to heat
- RRP40 (YOL142W), exosome non-catalytic core subunit RRP40: chromatin immunoprecipitation-chip, cellular response to heat
- PEX11 (YOL147C), Pex11p: chromatin immunoprecipitation-chip, cellular response to heat
- DCP1 (YOL149W), Dcp1p: chromatin immunoprecipitation-chip, cellular response to heat
- TSR3 (YOR006C), ribosome biogenesis protein TSR3: chromatin immunoprecipitation-chip, cellular response to heat
- SGT2 (YOR007C), Sgt2p: chromatin immunoprecipitation-chip, cellular response to heat
- AUS1 (YOR011W), ATP-binding cassette sterol transporter AUS1: chromatin immunoprecipitation-chip, cellular response to heat
- ERP4 (YOR016C), Erp4p: chromatin immunoprecipitation-chip, cellular response to heat
- PET127 (YOR017W), Pet127p: chromatin immunoprecipitation-chip, cellular response to heat
- BUB3 (YOR026W), Bub3p: chromatin immunoprecipitation-chip, cellular response to heat
- STI1 (YOR027W), Hsp90 cochaperone STI1: chromatin immunoprecipitation-chip, cellular response to heat
- DFG16 (YOR030W), Dfg16p: chromatin immunoprecipitation-chip, cellular response to heat
- CUE5 (YOR042W), ubiquitin-binding protein CUE5: chromatin immunoprecipitation-chip, cellular response to heat
- DBP5 (YOR046C), ATP-dependent RNA helicase DBP5: chromatin immunoprecipitation-chip, cellular response to heat
- VAM10 (YOR068C), Vam10p: chromatin immunoprecipitation-chip, cellular response to heat
- YOR072W-B, uncharacterized protein: chromatin immunoprecipitation-chip, cellular response to heat
- TGL5 (YOR081C), triacylglycerol lipase: chromatin immunoprecipitation-chip, cellular response to heat
- YVC1 (YOR087W), Yvc1p: chromatin immunoprecipitation-chip, cellular response to heat
- VPS21 (YOR089C), Rab family GTPase VPS21: chromatin immunoprecipitation-chip, cellular response to heat
- PTC5 (YOR090C), type 2C protein phosphatase PTC5: chromatin immunoprecipitation-chip, cellular response to heat
- TMA46 (YOR091W), translation machinery-associated protein TMA46: chromatin immunoprecipitation-chip, cellular response to heat
- NUP1 (YOR098C), FG-nucleoporin NUP1: chromatin immunoprecipitation-chip, cellular response to heat
- OST2 (YOR103C), dolichyl-diphosphooligosaccharide-protein glycotransferase: chromatin immunoprecipitation-chip, cellular response to heat
- VAM3 (YOR106W), SNAP receptor VAM3: chromatin immunoprecipitation-chip, cellular response to heat
- LEU9 (YOR108W), 2-isopropylmalate synthase LEU9: chromatin immunoprecipitation-chip, cellular response to heat
- RPT5 (YOR117W), proteasome regulatory particle base subunit RPT5: chromatin immunoprecipitation-chip, cellular response to heat
- PNO1 (YOR145C), Pno1p: chromatin immunoprecipitation-chip, cellular response to heat
- SMP3 (YOR149C), glycosylphosphatidylinositol-alpha 1,2 mannosyltransferase: chromatin immunoprecipitation-chip, cellular response to heat
- ATG40 (YOR152C), Atg40p: chromatin immunoprecipitation-chip, cellular response to heat
- ISN1 (YOR155C), IMP 5'-nucleotidase: chromatin immunoprecipitation-chip, cellular response to heat
- NFI1 (YOR156C), SUMO ligase NFI1: chromatin immunoprecipitation-chip, cellular response to heat
- PUP1 (YOR157C), proteasome core particle subunit beta 2: chromatin immunoprecipitation-chip, cellular response to heat
- PET123 (YOR158W), mitochondrial 37S ribosomal protein mS26 PET123: chromatin immunoprecipitation-chip, cellular response to heat
- MTR10 (YOR160W), mRNA transport regulator MTR10: chromatin immunoprecipitation-chip, cellular response to heat
- DDP1 (YOR163W), polyphosphatase DDP1: chromatin immunoprecipitation-chip, cellular response to heat
- HEM15 (YOR176W), ferrochelatase HEM15: chromatin immunoprecipitation-chip, cellular response to heat
- THI72 (YOR192C), thiamine transporter: chromatin immunoprecipitation-chip, cellular response to heat
- PEX27 (YOR193W), Pex27p: chromatin immunoprecipitation-chip, cellular response to heat
- TOA1 (YOR194C), transcription initiation factor IIA large subunit: chromatin immunoprecipitation-chip, cellular response to heat
- NOC2 (YOR206W), mRNA-binding ribosome synthesis protein NOC2: chromatin immunoprecipitation-chip, cellular response to heat
- RFC1 (YOR217W), replication factor C subunit 1: chromatin immunoprecipitation-chip, cellular response to heat
- WTM2 (YOR229W), transcriptional modulator: chromatin immunoprecipitation-chip, cellular response to heat
- TRE2 (YOR256C), putative zinc metalloprotease: chromatin immunoprecipitation-chip, cellular response to heat
- RIM20 (YOR275C), Rim20p: chromatin immunoprecipitation-chip, cellular response to heat
- UAF30 (YOR295W), Uaf30p: chromatin immunoprecipitation-chip, cellular response to heat
- MUM3 (YOR298W), Mum3p: chromatin immunoprecipitation-chip, cellular response to heat
- BIL1 (YOR304C-A), Bil1p: chromatin immunoprecipitation-chip, cellular response to heat
- RPL20B (YOR312C), 60S ribosomal protein eL20 RPL20B: chromatin immunoprecipitation-chip, cellular response to heat
- PRO2 (YOR323C), glutamate-5-semialdehyde dehydrogenase: chromatin immunoprecipitation-chip, cellular response to heat
- MYO2 (YOR326W), myosin 2: chromatin immunoprecipitation-chip, cellular response to heat
- PYK2 (YOR347C), pyruvate kinase PYK2: chromatin immunoprecipitation-chip, cellular response to heat
- TFB6 (YOR352W), TFIIH complex subunit TFB6: chromatin immunoprecipitation-chip, cellular response to heat
- CIR2 (YOR356W), electron-transferring-flavoprotein dehydrogenase: chromatin immunoprecipitation-chip, cellular response to heat
- SNX3 (YOR357C), Snx3p: chromatin immunoprecipitation-chip, cellular response to heat
- VTS1 (YOR359W), Vts1p: chromatin immunoprecipitation-chip, cellular response to heat
- PRT1 (YOR361C), translation initiation factor eIF3 core subunit b: chromatin immunoprecipitation-chip, cellular response to heat
- RPS12 (YOR369C), 40S ribosomal protein eS12 RPS12: chromatin immunoprecipitation-chip, cellular response to heat
- GDH1 (YOR375C), glutamate dehydrogenase (NADP(+)) GDH1: chromatin immunoprecipitation-chip, cellular response to heat
- YOR389W, uncharacterized protein: chromatin immunoprecipitation-chip, cellular response to heat
- AEP3 (YPL005W), Aep3p: chromatin immunoprecipitation-chip, cellular response to heat
- NCR1 (YPL006W), sphingolipid transporter: chromatin immunoprecipitation-chip, cellular response to heat
- CHL1 (YPL008W), DNA helicase: chromatin immunoprecipitation-chip, cellular response to heat
- RAD1 (YPL022W), ssDNA endodeoxyribonuclease RAD1: chromatin immunoprecipitation-chip, cellular response to heat
- ERG10 (YPL028W), acetyl-CoA C-acetyltransferase: chromatin immunoprecipitation-chip, cellular response to heat
- EGD1 (YPL037C), Egd1p: chromatin immunoprecipitation-chip, cellular response to heat
- YPL038W-A, uncharacterized protein: chromatin immunoprecipitation-chip, cellular response to heat
- CAM1 (YPL048W), translation elongation factor EF1B gamma: chromatin immunoprecipitation-chip, cellular response to heat
- LGE1 (YPL055C), Lge1p: chromatin immunoprecipitation-chip, cellular response to heat
- YPL071C, uncharacterized protein: chromatin immunoprecipitation-chip, cellular response to heat
- RPL21B (YPL079W), 60S ribosomal protein eL21 RPL21B: chromatin immunoprecipitation-chip, cellular response to heat
- SEN54 (YPL083C), tRNA splicing endonuclease subunit SEN54: chromatin immunoprecipitation-chip, cellular response to heat
- RLM1 (YPL089C), Rlm1p: chromatin immunoprecipitation-chip, cellular response to heat
- GLR1 (YPL091W), glutathione-disulfide reductase GLR1: chromatin immunoprecipitation-chip, cellular response to heat
- NOG1 (YPL093W), putative GTPase NOG1: chromatin immunoprecipitation-chip, cellular response to heat
- ELP4 (YPL101W), Elongator subunit ELP4: chromatin immunoprecipitation-chip, cellular response to heat
- SYH1 (YPL105C), Syh1p: chromatin immunoprecipitation-chip, cellular response to heat
- SSE1 (YPL106C), adenyl-nucleotide exchange factor SSE1: chromatin immunoprecipitation-chip, cellular response to heat
- MCO76 (YPL109C), Cqd1p: chromatin immunoprecipitation-chip, cellular response to heat
- SPC29 (YPL124W), Spc29p: chromatin immunoprecipitation-chip, cellular response to heat
- TAF14 (YPL129W), TATA-binding protein-associated factor TAF14: chromatin immunoprecipitation-chip, cellular response to heat
- RDS2 (YPL133C), gluconeogenesis transcription factor RDS2: chromatin immunoprecipitation-chip, cellular response to heat
- UME1 (YPL139C), Ume1p: chromatin immunoprecipitation-chip, cellular response to heat
- FRK1 (YPL141C), protein kinase FRK1: chromatin immunoprecipitation-chip, cellular response to heat
- RPL33A (YPL143W), 60S ribosomal protein eL33 RPL33A: chromatin immunoprecipitation-chip, cellular response to heat
- NOP53 (YPL146C), Nop53p: chromatin immunoprecipitation-chip, cellular response to heat
- BEM4 (YPL161C), Bem4p: chromatin immunoprecipitation-chip, cellular response to heat
- MRPL40 (YPL173W), mitochondrial 54S ribosomal protein uL24m MRPL40: chromatin immunoprecipitation-chip, cellular response to heat
- CUP9 (YPL177C), Cup9p: chromatin immunoprecipitation-chip, cellular response to heat
- TCO89 (YPL180W), Tco89p: chromatin immunoprecipitation-chip, cellular response to heat
- CTI6 (YPL181W), Cti6p: chromatin immunoprecipitation-chip, cellular response to heat
- NAB3 (YPL190C), Nab3p: chromatin immunoprecipitation-chip, cellular response to heat
- DDC1 (YPL194W), Ddc1p: chromatin immunoprecipitation-chip, cellular response to heat
- OXR1 (YPL196W), Oxr1p: chromatin immunoprecipitation-chip, cellular response to heat
- BMS1 (YPL217C), GTPase BMS1: chromatin immunoprecipitation-chip, cellular response to heat
- CHP1 (YPL225W), ribosome-associated Tef1p biogenesis chaperone CHP1: chromatin immunoprecipitation-chip, cellular response to heat
- SSO1 (YPL232W), syntaxin: chromatin immunoprecipitation-chip, cellular response to heat
- HSP82 (YPL240C), Hsp90 family chaperone HSP82: chromatin immunoprecipitation-chip, cellular response to heat
- HFI1 (YPL254W), Hfi1p: chromatin immunoprecipitation-chip, cellular response to heat
- BBP1 (YPL255W), Bbp1p: chromatin immunoprecipitation-chip, cellular response to heat
- SAM3 (YPL274W), bifunctional polyamine/amino acid permease SAM3: chromatin immunoprecipitation-chip, cellular response to heat
- YPL277C, uncharacterized protein: chromatin immunoprecipitation-chip, cellular response to heat
- CMR3 (YPR013C), Cmr3p: chromatin immunoprecipitation-chip, cellular response to heat
- SDD4 (YPR022C), Sdd4p: chromatin immunoprecipitation-chip, cellular response to heat
- CSR2 (YPR030W), Csr2p: chromatin immunoprecipitation-chip, cellular response to heat
- SRO7 (YPR032W), Rab GTPase-binding protein SRO7: chromatin immunoprecipitation-chip, cellular response to heat
- ARP7 (YPR034W), Arp7p: chromatin immunoprecipitation-chip, cellular response to heat
- THP3 (YPR045C), Thp3p: chromatin immunoprecipitation-chip, cellular response to heat
- MCM16 (YPR046W), Mcm16p: chromatin immunoprecipitation-chip, cellular response to heat
- SEC8 (YPR055W), exocyst subunit SEC8: chromatin immunoprecipitation-chip, cellular response to heat
- YPR089W, uncharacterized protein: chromatin immunoprecipitation-chip, cellular response to heat
- LEC1 (YPR097W), Lec1p: chromatin immunoprecipitation-chip, cellular response to heat
- MRPL51 (YPR100W), mitochondrial 54S ribosomal protein mL43 MRPL51: chromatin immunoprecipitation-chip, cellular response to heat
- PRE2 (YPR103W), proteasome core particle subunit beta 5: chromatin immunoprecipitation-chip, cellular response to heat
- ISR1 (YPR106W), putative protein kinase ISR1: chromatin immunoprecipitation-chip, cellular response to heat
- GLD1 (YPR109W), Gld1p: chromatin immunoprecipitation-chip, cellular response to heat
- ALE2 (YPR114W), Ale2p: chromatin immunoprecipitation-chip, cellular response to heat
- RGC1 (YPR115W), Rgc1p: chromatin immunoprecipitation-chip, cellular response to heat
- CLB2 (YPR119W), B-type cyclin CLB2: chromatin immunoprecipitation-chip, cellular response to heat
- CLB5 (YPR120C), B-type cyclin CLB5: chromatin immunoprecipitation-chip, cellular response to heat
- THI22 (YPR121W), putative phosphomethylpyrimidine kinase: chromatin immunoprecipitation-chip, cellular response to heat
- SCD6 (YPR129W), Scd6p: chromatin immunoprecipitation-chip, cellular response to heat
- TAZ1 (YPR140W), lysophosphatidylcholine acyltransferase: chromatin immunoprecipitation-chip, cellular response to heat
- YPR159C-A, uncharacterized protein: chromatin immunoprecipitation-chip, cellular response to heat
- MLC2 (YPR188C), Mlc2p: chromatin immunoprecipitation-chip, cellular response to heat
- SKI3 (YPR189W), SKI complex subunit tetratricopeptide repeat protein SKI3: chromatin immunoprecipitation-chip, cellular response to heat
- AQY1 (YPR192W), Aqy1p: chromatin immunoprecipitation-chip, cellular response to heat
- HPA2 (YPR193C), histone acetyltransferase: chromatin immunoprecipitation-chip, cellular response to heat
- YPR196W, putative maltose-responsive transcription factor: chromatin immunoprecipitation-chip, cellular response to heat
